6-Deoxocathasterone (cpd14534) in ModelSEED biochemistry

formula C28H50O2, charge 0, mass 418.0; SMILES CC(C)[C@H](C)C[C@H](O)[C@@H](C)[C@H]1CC[C@H]2[C@@H]3CC[C@H]4C[C@@H](O)CC[C@]4(C)[C@H]3CC[C@]12C; InChIKey ZHZKWZJLUNXOSN-YUZBOUAZSA-N

Synonyms: (22S)-5alpha-campestane-3beta,22-diol; 6-deoxycathasterone; deoxocathasterone

KEGG C15798; MetaCyc CPD-712; ChEBI 20714

Formed in:
- NADPH + O2 + H+ + Campestanol => H2O + NADP + 6-Deoxocathasterone (rxn07287, EC 1.14.13.-)
- NADPH + O2 + Campestanol => NADP + 6-Deoxocathasterone (rxn30923)
- 6-Deoxocathasterone [inside] <=> 6-Deoxocathasterone [outside] (rxn32184)
- O2 + Campestanol + Reduced flavin <=> H2O + H+ + Flavin + 6-Deoxocathasterone (rxn47192)
- O2 + Campestanol + reduced [NADPH--hemoprotein reductase] <=> H2O + H+ + 6-Deoxocathasterone + oxidized [NADPH--hemoprotein reductase] (rxn56795)
Consumed in:
- O2 + 2 H+ + 6-Deoxocathasterone => H2O + 6-Deoxoteasterone (rxn07281, EC 1.14.-.-)
- 6-Deoxocathasterone => 2 H+ + 22alpha-Hydroxy-5alpha-campestan-3-one (rxn07304)
- NADPH + O2 + H+ + 6-Deoxocathasterone => H2O + NADP + 6-Deoxotyphasterol (rxn21353, EC 1.14.13.112)
- O2 + 6-Deoxocathasterone => 6-Deoxoteasterone (rxn30926)
- O2 + 6-Deoxocathasterone + Reduced flavin <=> H2O + H+ + Flavin + 6-Deoxotyphasterol (rxn41163)
- O2 + 6-Deoxocathasterone + Reduced flavin <=> H2O + H+ + Flavin + 6-Deoxoteasterone (rxn41951)
- 6-Deoxocathasterone + Acceptor <=> 22alpha-Hydroxy-5alpha-campestan-3-one + Donor-H2 (rxn43796)
- O2 + 6-Deoxocathasterone + reduced [NADPH--hemoprotein reductase] <=> H2O + H+ + 6-Deoxoteasterone + oxidized [NADPH--hemoprotein reductase] (rxn56790)
- O2 + 6-Deoxocathasterone + reduced [NADPH--hemoprotein reductase] <=> 2 H2O + H+ + 22alpha-Hydroxy-5alpha-campestan-3-one + oxidized [NADPH--hemoprotein reductase] (rxn56827)
- O2 + 6-Deoxocathasterone + Reduced flavin <=> 2 H2O + H+ + Flavin + 22alpha-Hydroxy-5alpha-campestan-3-one (rxn60482)